SynGO synapse annotation of Lrrc4c
GO-CAM causal activity model. Organism: Mus musculus.
Rationale: LRRC4C KO mice showed impaired post-tetanic depression (PTD) in hippocampus MPP-DG pathway. 21/2/2018 Pim Fig.7: "Disappearance of presynaptic netrin-Gs in NGL-KO mice" Fig.8: "Synaptic localization and surface expression levels of netrin-Gs regulated by postsynaptic NGLs. " - "... total amounts of P2-netrin-G1 were decreased in NGL1-KO mice (Fig. 8A). The reduction of SPM-netrin-G1 was more evident in NGL1-KO mice (Fig. 8B). Consistent with the biochemical data, immunohistochemical analysis revealed a markedly reduced intensity for netrin-G1 in NGL1-KO mice (Fig. 8C)." - LRRC4C is located at the postsynaptic membrane (Fig.1, see also ticket #2221) - Interacts with presynaptic netrin-G1 (Fig.1, see also ticket #2321) - PMID:14595443 shows the adhesive properties of LRRC4C and netrin-G1. - Conclusion is that pre/postsynaptic netrin-G1/LRRC4C modulate synaptic transmission via cell-cell-adhesion.. Experimental description: Materials and Methods Electrophysiology. Mice were deeply anesthetized with halothane (Takeda) and killed by decapitation.
Gene products: Lrrc4c

Annotated activities:
1. activity of Lrrc4c [cell fractionation, electron microscopy, field potential recording, immunodetection assay, knockout, qualitative western immunoblotting: PMID 25411505]
   part of: synaptic membrane adhesion (occurs in glutamatergic synapse (part of hippocampal formation)) [PMID 25411505]